N-glycoloylneuraminate (Homo sapiens): relations recorded in Recon X
These relations were computed from reaction records, so a cited paper may support only one of the underlying steps.

N-glycoloylneuraminate is produced from CMP-N-glycoloyl-beta-neuraminate(2-) [PMID 422125, 1577759, 4288894, 4803836, 9689047]; N-acetylneuraminate [PMID 11522391, 12192086].
N-glycoloylneuraminate is used to produce CMP-N-glycoloyl-beta-neuraminate(2-) [PMID 422125, 1577759, 4288894, 4803836, 9689047]; N-acetylneuraminate [PMID 11522391, 12192086].
N-glycoloylneuraminate reacts with CTP(4-) [PMID 422125, 1577759, 4288894, 4803836, 9689047].